Polypeptide chain elongation in Pongo abelii (Sumatran orangutan) (Pongo pygmaeus abelii)

Class: Protein biosynthesis

Member: Elongation factor G, mitochondrial, gene GFM1, UniProt Q5R9V1, EC 3.6.5.-
  GTP + H2O => GDP + phosphate + H(+) [RHEA:19669]
  Location: Mitochondrion
  Function: Mitochondrial GTPase that catalyzes the GTP-dependent ribosomal translocation step during translation elongation. During this step, the ribosome changes from the pre-translocational (PRE) to the post-translocational (POST) state as the newly formed A-site-bound peptidyl-tRNA and P-site-bound deacylated tRNA move to the P and E sites, respectively. Catalyzes the coordinated movement of the two tRNA molecules, the mRNA and conformational changes in the ribosome. Does not mediate the disassembly of ribosomes from messenger RNA at the termination of mitochondrial protein biosynthesis.
  Evidence for the pathway: by sequence model
